Key pathway analysis in Populus davidiana × P
Integrated Phenotypic, Physiological, Biochemical, and Transcriptomic Analyses Reveal the Molecular Response Mechanisms of Populus to Poplar Canker. Dongchen Shen, et al. J Fungi (Basel). 2026 Jan;12(1). PMC12842748, F3

Key pathway analysis in Populus davidiana × P. alba var. pyramidalis across Botryosphaeria dothidea inoculation time points. Expression heatmaps depict transcriptional profiles at 0, 6, 12, 24, and 48 h post-inoculation (left to right). Genes encoding same enzyme are grouped. Expression gradients: brown (low); green (high). Values represent mean normalized expression of differentially expressed genes from three biological replicates (n = 3). PAL: Phenylalanine ammonia-lyase; 4CL: 4-Coumarate-CoA ligase; CYP73A: Cytochrome P450 73A; CSE: Caffeoyl shikimate esterase; CAD: Cinnamyl alcohol dehydrogenase; PRX: Peroxidase; COMT: Caffeic acid O-methyltransferase; CCoAOMT: Caffeoyl-CoA O-methyltransferase; CYP84A: Cytochrome P450 84A
